Curated chemical-gene interactions, Comparative Toxicogenomics Database
Organism: Canis lupus familiaris

Effects on cell and tissue processes:
- the compound results in decreased regulation of blood pressure, in Cardiovascular System (PMID 8723168)
- the compound results in increased regulation of heart rate, in Cardiovascular System (PMID 11994532)
- the compound results in increased regulation of heart rate, in Heart (PMID 8723168)

Compound: arbutamine (MeSH C076559)
